Pnpla3 (MGI:MGI:2151796)
GO-CAM causal activity model. Organism: Mus musculus.

Other statements:
- Pnpla3 (located in membrane) [direct assay: PMID 11431482]